# Epicatechin-(4beta->8)-ent-epicatechin
KEGG compound C10221

## Properties
- Formula: C30H26O12
- Exact mass: 578.1424
- Mol weight: 578.52

## Classification
- Lipids > PK  Polyketides > PK12 Flavonoids > PK1203 Proanthocyanidins
- Phytochemical compounds > Flavonoids > Complex flavonoids > Proanthocyanidins

## Cross-references
- CAS: 82262-99-5
- PubChem: 12407
- ChEBI: 75633
- LIPIDMAPS: LMPK12030001
- KNApSAcK: C00002917
- J-GLOBAL: J314.924B
